glycine:oxygen oxidoreductase
KEGG reaction R07463

Equation
Glycine + Oxygen <=> Iminoglycine + Hydrogen peroxide

Compounds
  Oxygen (C00007, O2)
  Hydrogen peroxide (C00027, H2O2)
  Glycine (C00037, C2H5NO2)
  Iminoglycine (C15809, C2H3NO2)

Substrate-product pairs
  Glycine / Iminoglycine (RC01788)
  Oxygen / Hydrogen peroxide (RC02755)

Pathways
  Thiamine metabolism (map00730)
  Metabolic pathways (map01100)
  Biosynthesis of cofactors (map01240)

Modules
  Thiamine biosynthesis, prokaryotes, AIR (+ DXP/glycine) => TMP/TPP (M00895)

Enzymes
  glycine oxidase (EC 1.4.3.19)

Orthologs
  glycine oxidase (thiO, K03153)

Cross-references
  RHEA: 33346
